Candidate Homo sapiens genes, from OCR of the figure and alias matching: SRC, GRB2, XIAP, SRF, BCL2, BAX

Caption: 5-HT2Asignaling pathways. Activation of the 5-HT2A receptor induces several pathways via the Gαq and Gβγ subunits. Green arrow indicates activation; small dashed green arrow indicates multiple signaling pathways not shown; large dashed green arrow indicates activation of transcription; red bar indicates inhibition. Light blue ovals signify proteins in the Akt pathway; orange ovals signify proteins in the MAPK/ERK pathway; yellow ovals signify proteins in the ROS pathway; purple ovals signify proteins in the DAG/IP3/Ca+2/CamK pathway. Purple squares in the nucleus signify transcription factors, apoptotic and antiapoptotic proteins. 5-HT, serotonin; 5-HT2A, serotonin 2A receptor; PIP2, phosphatidylinositol 4,5-biphosphate; IP3, inositol 1,4,5-trisphosphate; Ca+2, calcium; CamK, calmodulin-dependent protein kinase; Raf, mitogen-activated protein kinase kinase kinase; p90RSK, 90-kDa ribosomal S6 kinase; NADPH, nicotinamide adenine dinucleotide phosphate; ROS, reactive oxygen species; PI3K, phsophotidylinositol-3 kinase; PIP3, phosphatidylinositol 3,4,5-triphosphate; PDK1, phosphoinositide-dependent kinase 1; NFκB, nuclear factor κ-light-chain-enhancer of activated B cells; CRE, cAMP response element; SRF, serum response factor; SRE, serum response element; Bcl-XL, B-cell lymphoma–extra large; Bax, bcl-2–like protein 4; Bak, bcl-2 homologous antagonist/killer.
Paper: The Role of ERK1/2 Activation in Sarpogrelate-Mediated Neuroprotection. Cristy A. Ku, et al. Invest Ophthalmol Vis Sci. 2018 Jan;59(1):462-471. PMC5786286, F5
Pathway figure: 5-HT2Asignaling pathways
